A KEGG ortholog group

Reactions catalysed:
* UDP-N-acetyl-alpha-D-glucosamine + Chitin <=> UDP + Chitin (R02335)
* beta-1,4-Poly-N-acetyl-D-glucosamine(n) + UDP-N-acetyl-D-glucosamine <=> beta-1,4-Poly-N-acetyl-D-glucosamine(n+1) + UDP (R06028)

Pathways:
* Amino sugar and nucleotide sugar metabolism (map00520)
* Metabolic pathways (map01100)

Functional classification:
* KEGG Orthology (KO) > Brite Hierarchies > Protein families: metabolism > Glycosyltransferases
* Enzymes > 2. Transferases > 2.4  Glycosyltransferases > 2.4.1  Hexosyltransferases > 2.4.1.16  this ortholog
* Glycosyltransferases > Polysaccharide > Structural polysaccharide
* Glycosyltransferase reactions [br08203.html] > N-Acetylglucosaminyltransferase reactions

Name of this ortholog: chitin synthase
KEGG ortholog K00698
Symbol: CHS1
EC: 2.4.1.16

Genes in model organisms:
* Drosophila melanogaster (fruit fly): kkv, Chs2
* Caenorhabditis elegans (nematode): chs-2, chs-1
* Saccharomyces cerevisiae (budding yeast): CHS3, CHS2, CHS1
* Danio rerio (zebrafish): chs3, chs1, chs4, chs2
* Schizosaccharomyces pombe (fission yeast): chs2, chs1

Cross-references:
* COG: COG1215
* GO: 0004100
* CAZy: GT2

References:
* Zhang Y et al. The chitin synthase genes chs-1 and chs-2 are essential for C. elegans development and responsible for chitin deposition in the eggshell and pharynx, respectively. Dev Biol 285:330-9 (2005) doi:10.1016/j.ydbio.2005.06.037
